Glycan: (Gal)4 (Glc)1 (GlcNAc)3 (LFuc)1 (Neu5Ac)1
KEGG glycan G04234

Properties:
  Mass: 1875.7
  Composition: (Gal)4 (Glc)1 (GlcNAc)3 (LFuc)1 (Neu5Ac)1

Cross-references:
  CCSD
  GlyTouCan: G98419BR
  JCGGDB: JCGG-STR010797
